Possible Homo sapiens genes, matched automatically to the figure's text: NRP1, NRP2

Caption: Hypothetical model of the mechanism by which NRP1/2 regulate cell death in various stress responses. Under ER stress and heat stress, the expression of NRP1 activated by bZIP60 is independent of the IRE1a/b splicing pathway, while during salt stress, the expression of NRP1 is regulated by unknown factors (green item with question mark) other than bZIP60. NRP2 is regulated by unknown factors (blue and pink items with question marks) under these stresses. In turn, NRP1/2 represses the transcription of MC genes, thereby inhibiting cell death. Dotted lines indicate unknown regulations.
Paper: Stress response proteins NRP1 and NRP2 are pro-survival factors that inhibit cell death during ER stress. Yuhua Yang, et al. Plant Physiol. 2021 Nov;187(3):1414-1427. PMC8566283, F6
Pathway figure: Stress response proteins NRP1 and NRP2 are pro-survival factors that inhibit cell death during ER stress
